ergot alkaloid biosynthetic gene cluster (FunBGCs FBGC00083)

Organism: Epichloe coenophiala e4163
Core enzymes: NRPS, PT (DMATS)

Genes, in cluster order
- easF (AGN89885.1): methyltransferase EasF
- easG (AGN89888.1): short-chain dehydrogenase/reductase EasG
- easA (AGN89890.1): probable inactive reductase EasA
- easH (AGN89891.1): 2OG-Fe(II)-dependent dioxygenase EasH
- dmaW (AGN89884.1): DMATS-type prenyltransferase DwaW. EC 2.5.1.34
- cloA (AGN89889.1): cytochrome P450 monooxygenase CloA
- easC (AGN89886.1): catalase EasC
- easD (AGN89887.2): short-chain dehydrogenase/reductase EasD
- lpsA (AGN89892.1): nonribosomal peptide synthetase LpsA

References: PMID 23744053, doi:10.3390/toxins5061064